RHEA:69092: pentanal + NAD(+) + H2O = pentanoate + NADH + 2 H(+)

Participants:
- pentanal: CHEBI:84069; formula C5H10O, charge 0; SMILES CCCCC=O
- NAD(+) [NAD(1−)]: CHEBI:57540; formula C21H26N7O14P2, charge -1; SMILES NC(=O)c1ccc[n+]([C@@H]2O[C@H](COP(=O)([O-])OP(=O)([O-])OC[C@H]3O[C@@H](n4cnc5c(N)ncnc54)[C@H](O)[C@@H]3O)[C@@H](O)[C@H]2O)c1
- H2O [water]: CHEBI:15377; formula H2O, charge 0; SMILES O
- pentanoate [valerate]: CHEBI:31011; formula C5H9O2, charge -1; SMILES CCCCC(=O)[O-]
- NADH [NADH(2−)]: CHEBI:57945; formula C21H27N7O14P2, charge -2; SMILES NC(=O)C1=CN([C@@H]2O[C@H](COP(=O)([O-])OP(=O)([O-])OC[C@H]3O[C@@H](n4cnc5c(N)ncnc54)[C@H](O)[C@@H]3O)[C@@H](O)[C@H]2O)C=CC1
- 2 x H(+) [hydron]: CHEBI:15378; formula H, charge 1; SMILES [H+]
Reaction SMILES (left to right): [H]C(=O)CCCC.NC(=O)C1=CC=C[N+]([C@@H]2O[C@H](COP(=O)([O-])OP(=O)([O-])OC[C@H]3O[C@@H](N4C=NC5=C4N=CN=C5N)[C@H](O)[C@@H]3O)[C@@H](O)[C@H]2O)=C1.[H]O[H]>>CCCCC(=O)[O-].NC(=O)C1=CN([C@@H]2O[C@H](COP(=O)([O-])OP(=O)([O-])OC[C@H]3O[C@@H](N4C=NC5=C4N=CN=C5N)[C@H](O)[C@@H]3O)[C@@H](O)[C@H]2O)C=CC1.[H+].[H+]
Status: approved, chemically balanced.
Gene Ontology function: GO:0102673 fatty aldehyde dehydrogenase (NAD+) activity
Specific form of: a short-chain fatty aldehyde + NAD(+) + H2O = a short-chain fatty acid + NADH + 2 H(+) (RHEA:69771)

Enzymes curated in Swiss-Prot (22 proteins, 14 organisms):
- Escherichia coli (strain K12): puuC, Gamma-glutamyl-gamma-aminobutyraldehyde dehydrogenase (P23883; experimental; PMID:18668238)
- Homo sapiens (Human): ALDH1A1, Aldehyde dehydrogenase 1A1 (P00352; physiological direction left-to-right; experimental; PMID:36966166); ALDH3A1, Aldehyde dehydrogenase 3A1 (P30838; physiological direction left-to-right; experimental; PMID:36966166); ALDH9A1, 4-trimethylaminobutyraldehyde dehydrogenase (P49189; experimental; PMID:1799975)
- Bos taurus (Bovine): ALDH3A1, Aldehyde dehydrogenase 3A1 (P30907; physiological direction left-to-right; by similarity); ALDH1A1, Aldehyde dehydrogenase 1A1 (P48644; physiological direction left-to-right; by similarity); ALDH9A1, 4-trimethylaminobutyraldehyde dehydrogenase (Q2KJH9; by similarity)
- Canis lupus familiaris (Dog) (Canis familiaris): ALDH3A1, Aldehyde dehydrogenase 3A1 (A3RF36; physiological direction left-to-right; by similarity)
- Equus caballus (Horse): ALDH1A1, Aldehyde dehydrogenase 1A1 (P15437; physiological direction left-to-right; by similarity)
- Gallus gallus (Chicken): ALDH1A1, Aldehyde dehydrogenase 1A1 (P27463; physiological direction left-to-right; by similarity)
- Macaca fascicularis (Crab-eating macaque) (Cynomolgus monkey): ALDH1A1, Aldehyde dehydrogenase 1A1 (Q8HYE4; physiological direction left-to-right; by similarity)
- Mesocricetus auratus (Golden hamster): ALDH1A1, Aldehyde dehydrogenase 1A1 (P86886; physiological direction left-to-right; by similarity)
- Mus musculus (Mouse): Aldh1a1, Aldehyde dehydrogenase 1A1 (P24549; physiological direction left-to-right; by similarity); Aldh3a1, Aldehyde dehydrogenase 3A1 (P47739; physiological direction left-to-right; by similarity); Aldh9a1, 4-trimethylaminobutyraldehyde dehydrogenase (Q9JLJ2; by similarity)
- Oryctolagus cuniculus (Rabbit): ALDH1A1, Aldehyde dehydrogenase 1A1 (Q8MI17; physiological direction left-to-right; by similarity)
- Ovis aries (Sheep): ALDH1A1, Aldehyde dehydrogenase 1A1 (P51977; physiological direction left-to-right; by similarity)
- Pongo abelii (Sumatran orangutan) (Pongo pygmaeus abelii): ALDH9A1, 4-trimethylaminobutyraldehyde dehydrogenase (Q5R8A4; by similarity)
- Rattus norvegicus (Rat): Aldh3a1, Aldehyde dehydrogenase 3A1 (P11883; physiological direction left-to-right; by similarity); Aldh1a1, Aldehyde dehydrogenase 1A1 (P51647; physiological direction left-to-right; by similarity); Aldh9a1, 4-trimethylaminobutyraldehyde dehydrogenase (Q9JLJ3; by similarity)
- Sus scrofa (Pig): ALDH9A1, 4-trimethylaminobutyraldehyde dehydrogenase (Q29228; by similarity)

Literature: PMID:10702312, PMID:2071588, PMID:18668238
